(-)-Chimonanthine
KEGG compound C09133

Properties
* Formula: C22H26N4
* Exact mass: 346.2157
* Mol weight: 346.47

Classification
* Phytochemical compounds > Alkaloids > Alkaloids derived from tryptophan and anthranilic acid > Pyrroloindole alkaloids

Cross-references
* CAS: 5545-89-1
* PubChem: 11325
* ChEBI: 87
* KNApSAcK: C00001708
* J-GLOBAL: J9.551F
